Sulfadoxine
Homo sapiens, Comparative Toxicogenomics Database, MeSH D013413

Effects on cell and tissue processes:
- [Pyrimethamine co-treated with Sulfadoxine] results in decreased regulation of organ growth, in Spleen (PMID 17674358)
- [Pyrimethamine co-treated with Sulfadoxine] results in decreased regulation of organ growth, in Lymph Nodes (PMID 17674358)
